Spermine biosynthesis in Mus musculus (Mouse)

Class: Amine and polyamine biosynthesis

Sub-pathway: spermine from spermidine
Step 1 of 1: Spermine synthase, gene Sms, UniProt P97355, EC 2.5.1.22
  S-adenosyl 3-(methylsulfanyl)propylamine + spermidine => spermine + S-methyl-5'-thioadenosine + H(+) [RHEA:19973]
  Evidence for the pathway: by similarity
